Pathway figure: An illustrated view of Netrin-UNC5B signaling
Paper: A network map of netrin receptor UNC5B-mediated signaling. Sameer Ahmed Bhat, et al. J Cell Commun Signal. 2019 Mar;13(1):121-127. PMC6381369, Fig. 1
Possible Homo sapiens genes, matched automatically to the figure's text: PTK2, PRKCA, JUN, CALY, ALPL, SELE, CA1, DCSTAMP, RGMA

Caption: An illustrated view of Netrin-UNC5B signaling. The pathway map of UNC5B signaling represents the interaction between Netrins and UNC5B receptor and the downstream signaling events triggered by these interactions. These induced signaling events include protein-protein interactions, post-translational modifications, transport, activation/inhibition and gene regulation events. These events have been represented by various color codes as shown in the legend. The details of post-translational events including site and residue have also been provided in the map
